# The Huntington-interacting Protein 14 (HIP14) Family (TC 8.A.114)

Transporter Classification Database family. Class 8: Accessory Factors Involved in Transport; subclass 8.A: Auxiliary transport proteins. 7 transport systems.

8.A.114.1.1  Huntington-interacting Protein 14, HIP14, of 632 aas and 6 or more TMSS. This protein has been suggested to be a Mg2+ transporter, but the evidence is equivocal (Schäffers et al. 2018).
Example: HIP14 of Homo sapiens (Q8IUH5) [Animals]
Protein: ZDHHC17 (Q8IUH5) - Palmitoyltransferase ZDHHC17 - Homo sapiens (Human) - 6 TMS - Golgi apparatus membrane / Multi-pass membrane protein
Structures: 3EU9, 5W7I, 5W7J
OMIM: 607799
PMIDs: 12393793, 10231032, 12761501, 14702039, 15489334, 9700202, 15603740, 15489887, 18083107
Pfam: PF00023, PF01529

8.A.114.1.2  Huntington-interacting Protein 14, HIP14. Eukaryotic divalent cation transporter (Quamme, 2009)
Example: HIP14 of Drosophila melanogaster (Q9VUW9) [Animals]
Protein: Hip14 (Q9VUW9) - Palmitoyltransferase Hip14 - Drosophila melanogaster (Fruit fly) - 6 TMS - Golgi apparatus membrane / Multi-pass membrane protein
PMIDs: 12537572, 10731132
Pfam: PF00023, PF01529

8.A.114.1.3  Golgi Ca2+ and Mg2+ transporting palmitoyltransferase GodZ (ZDHHC3) (also palmitoylates protein substrates; Hines et al., 2010; Goytain et al., 2008). Residues 50-233 in this protein show 27% identity to residues 372-539 in 9.B.37.1.1.
Example: ZDHHC3 (GodZ) of Homo sapiens (Q8R173) [Animals]
Protein: Zdhhc3 (Q8R173) - Palmitoyltransferase ZDHHC3 - Mus musculus (Mouse) - 4 TMS - Golgi apparatus membrane / Multi-pass membrane protein
PMIDs: 12163046, 15229235, 16141072, 15489334, 15603741, 16129400
Pfam: PF01529

8.A.114.1.4  S-acyltransferase of 294 aas and 4 TMSs
Example: S-acyltransferase of Volvox carteri
Protein: VOLCADRAFT_90898 (D8TVC8) - S-acyltransferase - Volvox carteri f. nagariensis - 3 TMS

8.A.114.1.5  The ZDHHC9-GOLGA7 complex is a palmitoyltransferase specific for hRAS and nRAS (Swarthout et al. 2005). DHHC (Asp-His-His-Cys) palmitoyltransferases are eukaryotic integral membrane enzymes that catalyze protein palmitoylation, which is important in a range of physiological processes, including small guanosine triphosphatase (GTPase) signaling, cell adhesion, and neuronal receptor scaffolding. Rana et al. 2018 presented crystal structures of two DHHC palmitoyltransferases and a covalent intermediate mimic. The active site resides at the membrane-cytosol interface allow the enzyme to catalyze thioester-exchange using fatty acyl-coenzyme A, explaining why membrane-proximal cysteines are candidates for palmitoylation. The acyl chain binds in a cavity formed by the transmembrane domain. Rana et al. 2018 proposed a mechanism for acyl chain-length selectivity in DHHC enzymes on the basis of cavity mutants with preferences for shorter and longer acyl chains. Protein S-acylation is a reversible lipidic posttranslational modification where a fatty acid chain is covalently linked to cysteine residues by a thioester linkage (Rana et al. 2018).
Example: The ZDHHC9-GOLGA7 complex of Homo sapiens
Proteins: ZDHHC9 (Q9Y397) - Palmitoyltransferase ZDHHC9 - Homo sapiens (Human) - 4 TMS; GOLGA7 (Q7Z5G4) - Golgin subfamily A member 7 - Homo sapiens (Human) - 1 TMS

8.A.114.1.6  Palmitoyltransferase ZDHHC20 of 365 aas and 4 TMSs in a 2 + 2 TMS arrangement. It catalyzes palmitoylation of Cys residues in target proteins (Runkle et al. 2016). It has a preference for acyl-CoA with C16 fatty acid chains but can also utilize acyl-CoA with C14 and C18 fatty acid chains (Rana et al. 2018). It derivatizes the IFITM3 protein (TC# 8.A.58.1.3) which has anti-viral activity and makes physical contact with the V-ATPase in endosomes which is required for the function of this ATPase (McMichael et al. 2017). Posttranslational palmitoylation provides a mechanism of non-conventional traffic and secretion of fungal metabolites (Martín and Liras 2024).
Example: Palmitoyltransferase ZDHHC20 of Homo sapiens
Protein: ZDHHC20 (Q5W0Z9) - Palmitoyltransferase ZDHHC20 - Homo sapiens (Human) - 4 TMS - Golgi apparatus membrane / Multi-pass membrane protein
Structures: 6BML, 6BMM, 6BMN

8.A.114.1.7  Golgi electrogenic, voltage-dependent, Mg2+-transporting palmitoyltransferase, Huntington-interacting protein, HIP14 (ZDHHC13) (Up-regulated with low [Mg2+]; Km =0.8 mM; regulated by autopalmitoylation) (Goytain et al., 2008).
Example: HIP14 of Homo sapiens (Q8IUH4) [Animals]
Protein: ZDHHC13 (Q8IUH4) - Palmitoyltransferase ZDHHC13 - Homo sapiens (Human) - 6 TMS - Membrane / Multi-pass membrane protein
OMIM: 612815
PMIDs: 12393793, 12761501, 14702039, 16554811, 15489334
Pfam: PF00023, PF01529